Pathway figure: Proposed biosynthetic pathway of 1
Paper: Involvement of Lipocalin-like CghA in Decalin-Forming Stereoselective Intramolecular [4+2] Cycloaddition. Michio Sato, et al. Chembiochem. ;16(16):2294-2298. PMC4915928, F1

Caption: Proposed biosynthetic pathway of 1. (A) Formation of an unusual amino acid, γ-hydroxymethyl-l-glutamic acid 5, from two molecules of pyruvic acid dimerized by an aldolase CghB. (B) CghG-catalyzed synthesis of the linear substrate and a tetramic acid moiety, and the two final products that can be formed by the proposed Diels–Alder reaction. Abbreviations: KS, ketosynthase; MAT, malonyl-CoA acyltransferase; DH, dehydratase; MT, methyltransferase; KR, ketoreductase; ACP, acyl carrier protein; C, condensation; A, adenylation; T, thiolation; R, reductase; ER, enoyl reductase; SAM, S-adenosyl-l-methionine.
